# EHMT2
Organism: Homo sapiens
Identifier: Q96KQ7
Protein name: Histone-lysine N-methyltransferase EHMT2

Regulation collected from pathway and interaction resources:
EHMT2 (Histone-lysine N-methyltransferase EHMT2) acts on EHMT2 [HINT, dbPTM; PMID 17962312, 19891491, 20084102, 21743462, 24900801, 27185940, 27648579, 28135087, 28662962, 32781218, 33488973, 34278292, 35763668, 36635268, 36882960, 18438403]
ATM (Serine-protein kinase ATM) acts on EHMT2 [PhosphoSite, RLIMS-P, SPIKE, Sparser; PMID 29192276, 17525332]
ATR (Serine/threonine-protein kinase ATR) acts on EHMT2 [SPIKE; PMID 18077418]
CSNK2A1 (Casein kinase II subunit alpha) acts on EHMT2 [PhosphoSite; PMID 28698370]
DYRK1B (Dual specificity tyrosine-phosphorylation-regulated kinase 1B) acts on EHMT2 [PhosphoSite; PMID 32611815]
FOXP3 (Forkhead box protein P3) regulates transcription of EHMT2 [HTRIdb; PMID 20554955]
HDAC1 (Histone deacetylase 1) represses transcription of EHMT2 [IntAct; PMID 26028330]
MECP2 (Methyl-CpG-binding protein 2) represses transcription of EHMT2 [Pavlidis2021; PMID 24990928]
MTA1 (Metastasis-associated protein MTA1) induces transcription of EHMT2 [IntAct; PMID 26028330]
Small molecules without a cited paper, each acts on EHMT2: 126941, 2179, 2723601, 2733526, 2907, 3009, 30323, 31703, 3397, 4212, 42890, 444795, 449171, 457193, 460612, 5453, 6253, 6918992, 774, 9935639 [CancerDrugsDB]
Methylation at Lys185 by EHMT2 [dbPTM; PMID 18438403]
Phosphorylation at Ser211 by CSNK2A1 [PhosphoSite]
Phosphorylation at Thr555 by DYRK1B [PhosphoSite]
Phosphorylation at Ser569 by ATM [PhosphoSite, RLIMS-P, Sparser; PMID 29192276]
Binding partners, no direction known: CBX1 [BioGRID, HINT; PMID 19706462, 17962312, 35271311]; CBX3 [HINT, Lit-BM-17; PMID 17962312, 22514736, 33961781, 15200951, 27705803]; CCDC33 [HPRD, SPIKE; PMID 16189514, 17145710]; E4F1 [HPRD, SPIKE; PMID 16189514]; HGS [HPRD, SPIKE; PMID 16189514, 16713569]; KLF3 [HuRI, IntAct; PMID 32296183]; KLF6 [HPRD, SPIKE; PMID 16189514]; LIMS1 [HPRD, SPIKE; PMID 16189514]; LMO2 [HPRD, SPIKE; PMID 16189514]; LNX1 [HPRD, SPIKE; PMID 16189514, 16713569]; MTA2 [HINT, IntAct; PMID 18451879, 26028330]; NAA10 [HPRD, SPIKE; PMID 16189514]; NCK1 [DOMINO, SPIKE; PMID 17474147]; PLOD3 [HINT, HPRD, HuRI, IntAct, SPIKE; PMID 25910212, 26028330, 16189514, 32296183]; PRKACA [KEGG]; PRRC2B [HPRD, InnateDB; PMID 16189514]; RERE [DOMINO, SPIKE; PMID 18451879]; THAP7 [HPRD, SPIKE; PMID 16189514]; XAGE2 [HINT, HPRD, SPIKE; PMID 33961781, 16189514]; ZNF200 [SPIKE; PMID 17584299]; ZNF462 [HINT, HuRI, IntAct; PMID 33961781, 32296183]

Intercellular roles and location: intracellular, receptor